# BAIAP2
Organism: Homo sapiens

Complexes listed under this subunit:
1. BAIAP2 x2 [PDB; PDB:1y2o, PDB:1wdz]
2. PHACTR1 x2, BAIAP2 x2 [PDB; PDB:6zei, PDB:6zeg]